Pathway figure: Underlying mechanisms in impaired regeneration during myogenesis
Paper: Impaired Regeneration in Dystrophic Muscle—New Target for Therapy. Nurit Yanay, et al. Front Mol Neurosci. 2020;13:69. PMC7261890, F2
Possible Homo sapiens genes, matched automatically to the figure's text: NOTCH2, NOTCH4, NOTCH1, NOTCH3, WNT1, WNT5A, WNT6, WNT7A, WNT8A, WNT8B, WNT10B, WNT2B, WNT16, WNT2, WNT3, WNT7B, WNT11, WNT9A, WNT9B, WNT4, WNT10A, WNT5B, WNT3A, JAK1, JAK2, JAK3, TYK2, STAT1, STAT5A, STAT6, STAT2, STAT3, STAT4, STAT5B, MYOD1, PAX7, TWIST1

Caption: Underlying mechanisms in impaired regeneration during myogenesis. Main regeneration signaling pathways in muscular dystrophy and the corresponding targets for intervention are presented. In adult healthy skeletal muscle, all signaling pathways are tightly controlled and highly synchronized for proper SC differentiation. This is well demonstrated by the interplay between Notch and Wnt signaling. Upregulation of Notch maintains SCs in a quiescent state and promotes self-renewal of activated SCs through upregulation of Pax7. Canonical Wnt signaling antagonizes the effects of Notch signaling, thus allowing the progression through differentiation. Also, canonical and non-canonical Wnt signaling oppose each other, as canonical Wnt signaling regulates the differentiation of muscle SCs, and noncanonical Wnt signals (through ligand Wnt7a) mediate self-renewal (symmetric divisions), migration of SCs, and growth of muscle fibers. p38MAPK pathway regulates toward asymmetric division and SC self-renewal. In dystrophic muscle, signaling is altered and unsynchronized, resulting in defective regeneration. Continuous intervention to activate or inhibit abnormal signaling in SCs failed to improve muscle regeneration. Thus, a dynamic/cyclic regulation of signaling is necessary to balance regeneration of SCs in order to improve long-term regenerative defects of dystrophic muscles (Jiang et al., ; Tierney et al., ). Cyclic administration of Wnt7a, Notch activators, and JAK/STAT, MAPK, and PKCθ inhibitors have shown beneficial effects on the regeneration process in dystrophic muscles.
